Relations of Homo sapiens ZFP57 in Comparative Toxicogenomics Database, through Pathway Commons
This database curates links between chemicals and genes. Its gene-to-gene pairs are inferred by rule, often only because both genes are linked to the same chemical, so the cited papers may not show a direct effect.

ZFP57 has its expression controlled by TGFB1 [PMID 30165855].
ZFP57 is affected by 17beta-estradiol [PMID 30165855]; 4,4'-sulfonyldiphenol [PMID 31601247]; Lactic Acid [PMID 30851411]; benzo[a]pyrene [PMID 27901495]; bisphenol A [PMID 31601247]; folic acid [PMID 21867686, 30777123]; fulvestrant [PMID 31601247]; propanal [PMID 26079696]; silicon dioxide [PMID 25895662]; sodium dodecyl sulfate [PMID 31734321]; valproic acid [PMID 29154799].